T-box(Met) regulon
Lactobacillus sakei subsp. sakei 23K, RegPrecise 3

Biological process: Amino acid metabolism
Effector: Met-tRNA
Regulator family: RF00230
Regulog: T-box(Met) - Lactobacillaceae
Regulator type: RNA regulatory element
Size: 3 genes in 1 operons
Method: comparative genomics reconstruction; positions are relative to the first gene's start codon

Regulated operons:
- metN-metP-metQ. Element: AATACAAGCGATGAA... at -309 (score 80.3). Genes: metN (LSA1116): Methionine ABC transporter ATP-binding protein; metP (LSA1115): Methionine ABC transporter permease protein; metQ (LSA1114): Methionine ABC transporter substrate-binding protein.
